Regulon: cg2936 regulon
Species: Corynebacterium glutamicum ATCC 13032
Database: CoryneRegNet 7

Repressed targets (12):
- nanH (cg1756): experimental, PMID 27274030
Operon starting at cg2929
  - nagA1 (cg2929): experimental, PMID 27274030
  - nagB (cg2928): experimental, PMID 27274030
Operon starting at cg2932
  - cg2932: experimental, PMID 27274030
  - nanE (cg2933): experimental, PMID 27274030
Operon starting at cg2936
  - nanP (cg2935): experimental, PMID 27274030
  - cg2936: experimental, PMID 27274030
Operon starting at cg2937
  - cg2937: experimental, PMID 27274030
  - cg2938: experimental, PMID 27274030
Operon starting at cg2939
  - cg2940: experimental, PMID 27274030
  - cg2939: experimental, PMID 27274030
- nanA (cg2931): experimental, PMID 27274030
